MNXR179110: ADP-D-glycero-D-manno-heptose epimerase

Reaction: ADP-L-glycero-beta-D-manno-heptose = ADP-D-glycero-D-manno-heptose
Not balanced or not checked.
Compounds:
- ADP-L-glycero-beta-D-manno-heptose (MNXM1108522; chebi:61506), C17H25N5O16P2, charge -2, SMILES NC1=C2N=CN([C@@H]3O[C@H](COP(=O)([O-])OP(=O)([O-])O[C@@H]4O[C@H]([C@@H](O)CO)[C@@H](O)[C@H](O)[C@@H]4O)[C@@H](O)[C@H]3O)C2=NC=N1
- ADP-D-glycero-D-manno-heptose (MNXM731073; seedM:cpd29671)
EC numbers: 5.1.3.20 (ADP-glyceromanno-heptose 6-epimerase)

The same reaction in each source database:
- ModelSEED rxn29988 (ADP-D-glycero-D-manno-heptose epimerase; AGMHE): ADP-D-glycero-D-manno-heptose = ADP-L-glycero-D-manno-heptose
